Type: protein
Organism: Homo sapiens

Curated causal relations that act on it:
APH1A (Gamma-secretase subunit APH-1A) up-regulates [this protein] by binding.
  Evidence (PMID 12522139; Homo sapiens): Furthermore, overexpression of aph-1 facilitates pen-2-mediated ps1 proteolysis, resulting in a significant increase in ps1 fragments. Our data reveal a direct role of pen-2 in proteolytic cleavage of ps1 and a regulatory function of aph-1, in coordination with pen-2, in the biogenesis of the ps1 complex.

APH1B (Gamma-secretase subunit APH-1B) up-regulates [this protein] by binding.
  Evidence (PMID 12522139; Homo sapiens): Furthermore, overexpression of aph-1 facilitates pen-2-mediated ps1 proteolysis, resulting in a significant increase in ps1 fragments. Our data reveal a direct role of pen-2 in proteolytic cleavage of ps1 and a regulatory function of aph-1, in coordination with pen-2, in the biogenesis of the ps1 complex.

Regulated entity: PSENEN
Identifier: Q9NZ42
Protein name: Gamma-secretase subunit PEN-2